Reaction catalysed:
- L-histidine + acetyl-CoA = N(alpha)-acetyl-L-histidine + CoA + H(+)
Rhea reactions: L-histidine + acetyl-CoA = N(alpha)-acetyl-L-histidine + CoA + H(+) (RHEA:24596)

Swiss-Prot proteins (4 in 4 organisms):
- Homo sapiens (Human): NAT16 (Q8N8M0)
- Oreochromis niloticus (Nile tilapia) (Tilapia nilotica): hisat (I3J7Q8)
- Scomber australasicus (Blue mackerel): hisat (U3U715)
- Xenopus tropicalis (Western clawed frog) (Silurana tropicalis): hisat (Q0P4Y1)

This is EC 2.3.1.33, histidine N-acetyltransferase.
Class: Transferases (EC 2.-.-.-) > Acyltransferases (EC 2.3.-.-) > Transferring groups other than amino-acyl groups (EC 2.3.1.-)
